MNXR116783: RXN-11208.c

Reaction: 12a-hydroxyrotenone (MNXM101376) = rotenone (MNXM1140728)
Not balanced or not checked.

The same reaction in each source database:
- MetaCyc RXN-11208: rotenone => rotenolone
- ModelSEED rxn21496 (RXN-11208.c): Rotenone = 12a-Hydroxyrotenone
